Reactions and enzymes of one metabolic pathway
-  (EC 2.3.1): acetyl-CoA + malonyl-CoA + NADPH + H+ = (5Z,8Z,11Z,14Z,17Z)-icosapentaenoate + CO2 + coenzyme A + H2O + NADP+
   note: This is a hypothetical reaction. No information about the exact order of events leading to the biosynthesis of |FRAME: 5Z8Z11Z14Z17Z-EICOSAPENTAENOATE| by the polyketide synthase complex is available at this time |CITS: [11452122]|.; natural substrates
   ids: MetaCyc RXN-13431
Gene names in square brackets are Swiss-Prot proteins with that EC number.

Pathway: icosapentaenoate biosynthesis IV (bacteria) (MetaCyc pathway; reactions matched in BKMS-react)